Complex: Adcy6-Akap5-Pde4c-Pkd2-Prkar2a complex
Organism: Mus musculus
Source: CORUM 5.0

Subunits:
Adcy6
Akap5
Pde4c
Pkd2
Prkar2a